ModelSEED biochemistry: compounds

Tutin (cpd06465): formula C15H18O6, charge 0, mass 294.0; SMILES C=C(C)[C@@H]1[C@H]2OC(=O)[C@@H]1[C@]1(O)[C@H]3O[C@H]3[C@]3(CO3)[C@]1(C)[C@@H]2O; InChIKey CCAZWUJBLXKBAY-ULZPOIKGSA-N; KEGG C09570
Lophocerine (cpd06466): formula C15H24NO2, charge 1, mass 249.0; SMILES COc1cc2c(cc1O)C(CC(C)C)[NH+](C)CC2; InChIKey GEHUGSUAESFIIV-UHFFFAOYSA-O; KEGG C09571
Ursiniolide A (cpd06467): formula C22H28O7, charge 0, mass 404.0; SMILES C=C1C(=O)O[C@H]2/C=C(\C)[C@@H](OC(C)=O)C/C=C(\C)C[C@@H](OC(=O)[C@]3(C)O[C@@H]3C)[C@@H]12; InChIKey XBYFQUZGOAYUQG-RNDOSCADSA-N; KEGG C09572
Lophophorine (cpd06468): formula C13H18NO3, charge 1, mass 235.0; SMILES COc1cc2c(c3c1OCO3)[C@H](C)[NH+](C)CC2; InChIKey PNFBXEKHLUDPIM-QMMMGPOBSA-O; KEGG C09573
Vermeerin (cpd06469): formula C15H20O4, charge 0, mass 264.0; SMILES C=C1C(=O)O[C@H]2C[C@@H](C)[C@@H]3CC(=O)OC[C@@]3(C)C[C@H]12; InChIKey GKYRUDQNQRLJRF-UXVFLIALSA-N; KEGG C09574
(+)-Luguine (cpd06470): formula C19H13NO5, charge 0, mass 335.0; SMILES O[C@@H]1Cc2cc3c(cc2-c2ncc4c5c(ccc4c21)OCO5)OCO3; InChIKey PKAFVNJHLLUZFP-CYBMUJFWSA-N; KEGG C09575
Vernodalin (cpd06471): formula C19H20O7, charge 0, mass 360.0; SMILES C=C[C@@]12COC(=O)C(=C)[C@@H]1[C@H]1OC(=O)C(=C)[C@@H]1[C@@H](OC(=O)C(=C)CO)C2; InChIKey ZSXNBLOPYIJLQV-WSVVRNJXSA-N; KEGG C09576
Vernodalol (cpd06472): formula C20H24O8, charge 0, mass 392.0; SMILES C=C[C@@]12COC(=O)C(=C)[C@@H]1[C@@H](O)[C@H](C(=C)C(=O)OC)[C@@H](OC(=O)C(=C)CO)C2; InChIKey FZALQGCQQJLGKE-BBNZOYGDSA-N; KEGG C09577
Vernoflexin (cpd06473): formula C20H24O4, charge 0, mass 328.0; SMILES C=C1[C@@H]2[C@H]3OC(=O)C(=C)[C@@H]3CCC(=C)[C@@H]2C[C@@H]1OC(=O)C=C(C)C; InChIKey CEKDWOBPPFOCDL-QAGGRKNESA-N; KEGG C09578
Vernoflexuoside (cpd06474): formula C21H28O8, charge 0, mass 408.0; SMILES C=C1[C@@H]2[C@H]3OC(=O)C(=C)[C@@H]3CCC(=C)[C@@H]2C[C@@H]1O[C@@H]1O[C@H](CO)[C@@H](O)[C@H](O)[C@H]1O; InChIKey OIOLZODVFMMERF-GHSWTDDMSA-N; KEGG C09579
Macoline (cpd06475): formula C37H42N2O6, charge 2, mass 610.0; SMILES COc1cc2c3cc1Oc1c(O)c(OC)cc4c1[C@@H](Cc1ccc(cc1)Oc1cc(ccc1O)C[C@@H]3[NH+](C)CC2)[N+](C)(C)CC4; InChIKey MRNNKFDOEWDVRD-URLMMPGGSA-P; KEGG C09580
Magnoflorine (cpd06476): formula C20H24NO4, charge 1, mass 342.0; SMILES COc1ccc2c(c1O)-c1c(O)c(OC)cc3c1[C@H](C2)[N+](C)(C)CC3; InChIKey YLRXAIKMLINXQY-ZDUSSCGKSA-O; synonyms (+)-magnoflorine; (6aS)-1,11-dihydroxy-2,10-dimethoxy-6,6-dimethyl-5,6,6a,7-tetrahydro-4H-dibenzo[de,g]quinolinium; (S)-magnoflorine; KEGG C09581; MetaCyc CPD-9936; ChEBI 6641; reaction: S-Adenosyl-L-methionine + (S)-Corytuberine <=> S-Adenosyl-homocysteine + Magnoflorine (rxn14200)
Vernolepin (cpd06477): formula C15H16O5, charge 0, mass 276.0; SMILES C=C[C@@]12COC(=O)C(=C)[C@@H]1[C@H]1OC(=O)C(=C)[C@@H]1[C@@H](O)C2; InChIKey IFYQXAXVZGMFNW-MVIRXUPPSA-N; KEGG C09582
Vernolide (cpd06478): formula C19H22O7, charge 0, mass 362.0; SMILES C=C(C)C(=O)O[C@H]1C[C@@]23O[C@@H]2CCC(=C[C@H]2OC(=O)C(=C)[C@H]12)CO[C@H]3O; InChIKey ZGXVZQZFVYSUDU-KMEHEPKNSA-N; KEGG C09583
Vernomenin (cpd06479): formula C15H16O5, charge 0, mass 276.0; SMILES C=C[C@@]12COC(=O)C(=C)[C@@H]1[C@@H](O)[C@@H]1C(=C)C(=O)O[C@H]1C2; InChIKey OLUMHNYQQSDTDB-MVIRXUPPSA-N; KEGG C09584
Vernomygdin (cpd06480): formula C19H24O7, charge 0, mass 364.0; SMILES C=C1C(=O)O[C@@H]2/C=C3/CC[C@H]4O[C@@]4(C[C@H](OC(=O)C(C)C)[C@@H]12)[C@H](O)OC3; InChIKey XFUPYBHPEVBTJS-ULYHCOEVSA-N; KEGG C09585
Viguiestenin (cpd06481): formula C21H28O7, charge 0, mass 392.0; SMILES C=C1C(=O)O[C@@H]2/C=C(/C)[C@@H](OC(C)=O)C[C@H]3O[C@]3(C)C[C@@H](OC(=O)C(C)C)[C@@H]12; InChIKey VDPIGPWXCXCBKE-PTZLTHSXSA-N; KEGG C09586
Viscidulin B (cpd06482): formula C17H22O5, charge 0, mass 306.0; SMILES C=C1C[C@H](OC(C)=O)[C@@H]2[C@H](OC(=O)[C@H]2C)[C@@H]2[C@H]1CC1OC12C; InChIKey CZIGIXZHIBZWBA-MGCWZZKMSA-N; KEGG C09587
Mecambrine (cpd06483): formula C18H18NO3, charge 1, mass 295.0; SMILES C[NH+]1CCc2cc3c(c4c2[C@@H]1CC41C=CC(=O)C=C1)OCO3; InChIKey NMVDXQMYKKNYFO-ZDUSSCGKSA-O; KEGG C09588
(+)-Mecambroline (cpd06484): formula C18H18NO3, charge 1, mass 295.0; SMILES C[NH+]1CCc2cc3c(c4c2[C@@H]1Cc1ccc(O)cc1-4)OCO3; InChIKey DYAAXURJUVSJEZ-AWEZNQCLSA-O; KEGG C09589
Thalmidine (cpd06485): formula C38H44N2O6, charge 2, mass 624.0; SMILES COc1ccc2cc1Oc1ccc(cc1)C[C@H]1c3cc(OC)c(cc3CC[NH+]1C)Oc1c(OC)c(OC)cc3c1[C@H](C2)[NH+](C)CC3; InChIKey UUURWWVPMHAACP-KYJUHHDHSA-P; synonyms (+)-O-Methylthalicberine; KEGG C09590
Narceine (cpd06486): formula C23H27NO8, charge 0, mass 445.0; SMILES COc1ccc(C(=O)Cc2c(CC[NH+](C)C)cc3c(c2OC)OCO3)c(C(=O)[O-])c1OC; InChIKey DEXMFYZAHXMZNM-UHFFFAOYSA-N; KEGG C09591
Noscapine (cpd06487): formula C22H23NO7, charge 0, mass 413.0; SMILES COc1ccc2c(c1OC)C(=O)O[C@@H]2[C@H]1c2c(cc3c(c2OC)OCO3)CCN1C; InChIKey AKNNEGZIBPJZJG-MSOLQXFVSA-N; synonyms (-)-alpha-narcotine; (-)-narcotine; (3S)-6,7-dimethoxy-3-[(5R)-4-methoxy-6-methyl-5,6,7,8-tetrahydro[1,3]dioxolo[4,5-g]isoquinolin-5-yl]-2-benzofuran-1(3H)-one; (3S)-6,7-dimethoxy-3-[(5R)-4-methoxy-6-methyl-5,6,7,8-tetrahydro[1,3]dioxolo[4,5-g]isoquinolin-5-yl]isobenzofuran-1(3H)-one; alpha-Narcotine; noscapina; noscapinum; KEGG C09592; MetaCyc CPD-14834; ChEBI 73237; reaction: NAD + narcotine hemiacetal <=> NADH + 2 H+ + Noscapine (rxn41067)
Narcotoline (cpd06488): formula C21H22NO7, charge 1, mass 399.0; SMILES COc1ccc2c(c1OC)C(=O)O[C@@H]2[C@H]1c2c(cc3c(c2O)OCO3)CC[NH+]1C; InChIKey LMGZCSKYOKDBES-AEFFLSMTSA-O; KEGG C09593; MetaCyc CPD-21507
Neopine (cpd06489): formula C18H22NO3, charge 1, mass 299.0; SMILES COc1ccc2c3c1O[C@H]1[C@@H](O)CC=C4[C@@H](C2)[NH+](C)CC[C@]431; InChIKey NNDKZTBFZTWKLA-QISBLDNZSA-O; KEGG C09594
Nitidine (cpd06490): formula C21H18NO4, charge 1, mass 348.0; SMILES COc1cc2c[n+](C)c3c4cc5c(cc4ccc3c2cc1OC)OCO5; InChIKey KKMPSGJPCCJYRV-UHFFFAOYSA-N; KEGG C09595
Obaberine (cpd06491): formula C38H44N2O6, charge 2, mass 624.0; SMILES COc1ccc2cc1Oc1ccc(cc1)C[C@H]1c3c(cc(OC)c(OC)c3Oc3cc4c(cc3OC)CC[NH+](C)[C@@H]4C2)CC[NH+]1C; InChIKey FBCXFKWMGIWMJQ-IHLOFXLRSA-P; KEGG C09596
Ochotensine (cpd06492): formula C21H22NO4, charge 1, mass 351.0; SMILES C=C1c2ccc3c(c2C[C@@]12c1cc(OC)c(O)cc1CC[NH+]2C)OCO3; InChIKey MDAWGFZRYVVBAS-NRFANRHFSA-O; KEGG C09597
Oxyacanthine (cpd06493): formula C37H42N2O6, charge 2, mass 610.0; SMILES COc1cc2c3cc1Oc1c(OC)c(OC)cc4c1[C@H](Cc1ccc(cc1)Oc1cc(ccc1O)C[C@H]3[NH+](C)CC2)[NH+](C)CC4; InChIKey HGNHIFJNOKGSKI-WDYNHAJCSA-P; KEGG C09598
Parfumine (cpd06494): formula C20H19NO5, charge 0, mass 353.0; SMILES COc1cc2c(cc1O)[C@]1(Cc3ccc4c(c3C1=O)OCO4)N(C)CC2; InChIKey AHNUBWYOIHCGFN-FQEVSTJZSA-N; KEGG C09599
Vulgarin (cpd06495): formula C15H20O4, charge 0, mass 264.0; SMILES C[C@@H]1C(=O)O[C@H]2[C@H]1CC[C@@]1(C)C(=O)C=C[C@@](C)(O)[C@H]21; InChIKey NGPDZEACIWDCKX-WUDKWMPASA-N; KEGG C09600
Xanthatin (cpd06496): formula C15H18O3, charge 0, mass 246.0; SMILES C=C1C(=O)O[C@H]2C[C@H](C)C(/C=C/C(C)=O)=CC[C@H]12; InChIKey RBRPTFMVULVGIC-ZTIIIDENSA-N; KEGG C09601
Xanthinin (cpd06497): formula C17H22O5, charge 0, mass 306.0; SMILES C=C1C(=O)O[C@H]2C[C@H](C)C(C(CC(C)=O)OC(C)=O)=CC[C@H]12; InChIKey DPSCQKGSAHTWSP-LPVYDGHXSA-N; KEGG C09602
Xanthumin (cpd06498): formula C17H22O5, charge 0, mass 306.0; SMILES C=C1C(=O)O[C@@H]2C[C@H](C)C([C@@H](CC(C)=O)OC(C)=O)=CC[C@H]12; InChIKey DPSCQKGSAHTWSP-LDYRWJSCSA-N; KEGG C09603
Pellotine (cpd06499): formula C13H20NO3, charge 1, mass 237.0; SMILES COc1cc2c(c(O)c1OC)[C@@H](C)[NH+](C)CC2; InChIKey NKHMWHLJHODBEP-MRVPVSSYSA-O; synonyms (-)-Pellotine; KEGG C09604
Xerantholide (cpd06500): formula C15H18O3, charge 0, mass 246.0; SMILES C=C1C(=O)O[C@H]2C[C@H](C)[C@@H]3CC(=O)C(C)=C3C[C@H]12; InChIKey UQNONRHPSCIIJO-BNYHBGRESA-N; KEGG C09605
Zaluzanin C (cpd06501): formula C15H18O3, charge 0, mass 246.0; SMILES C=C1[C@@H]2[C@H]3OC(=O)C(=C)[C@@H]3CCC(=C)[C@@H]2C[C@@H]1O; InChIKey XFVLNEYIZGZDHP-PEDHHIEDSA-N; KEGG C09606
Zexbrevin B (cpd06502): formula C19H24O7, charge 0, mass 364.0; SMILES C=C(C)C(=O)O[C@@H]1C[C@@]2(C)O[C@](O)(C[C@@H]2O)/C(C)=C\[C@H]2OC(=O)C(=C)[C@@H]21; InChIKey PKPVGZROZJWCTE-GIKWLFIVSA-N; KEGG C09607
Phaeantharine (cpd06503): formula C39H40N2O6, charge 2, mass 632.0; SMILES COc1cc2cc[n+](C)c(Cc3ccc(Oc4cc(Cc5c6cc(OC)c(OC)cc6cc[n+]5C)ccc4OC)cc3)c2cc1OC; InChIKey IWKHGZDMTOKGQP-UHFFFAOYSA-N; KEGG C09608
Pilocereine (cpd06504): formula C45H68N3O6, charge 3, mass 743.0; SMILES COc1cc2c(cc1Oc1c(Oc3c(O)c(OC)cc4c3C(CC(C)C)[NH+](C)CC4)c(OC)cc3c1C(CC(C)C)[NH+](C)CC3)C(CC(C)C)[NH+](C)CC2; InChIKey AFQDIEHIPKSXRL-UHFFFAOYSA-Q; KEGG C09609
Polycarpine (cpd06505): formula C21H23NO6, charge 0, mass 385.0; SMILES COc1cc2c(cc1OC)/C(=C/c1ccc(OC)c(OC)c1O)N(C=O)CC2; InChIKey YYHGQOLZRYICRS-SXGWCWSVSA-N; KEGG C09610
(+)-Pronuciferine (cpd06506): formula C19H22NO3, charge 1, mass 311.0; SMILES COc1cc2c3c(c1OC)C1(C=CC(=O)C=C1)C[C@H]3[NH+](C)CC2; InChIKey WUYQEGNOQLRQAQ-CQSZACIVSA-O; synonyms pronuciferine; KEGG C09611; MetaCyc CPD-22649
Psychotrine (cpd06507): formula C28H37N2O4, charge 1, mass 464.0; SMILES CC[C@H]1C[NH+]2CCc3cc(OC)c(OC)cc3[C@@H]2C[C@@H]1CC1=NCCc2cc(O)c(OC)cc21; InChIKey NCALAYAMQHIWMN-REIDKSKDSA-O; KEGG C09612
Pukateine (cpd06508): formula C18H18NO3, charge 1, mass 295.0; SMILES C[NH+]1CCc2cc3c(c4c2[C@H]1Cc1cccc(O)c1-4)OCO3; InChIKey IKMXUUHNYQWZBC-GFCCVEGCSA-O; KEGG C09613
Pycnamine (cpd06510): formula C37H42N2O6, charge 2, mass 610.0; SMILES COc1cc2c3cc1Oc1c(OC)c(OC)cc4c1[C@@H](Cc1ccc(O)c(c1)Oc1ccc(cc1)C[C@H]3[NH+](C)CC2)[NH+](C)CC4; InChIKey DFOCUWZXJBAUSQ-FQLXRVMXSA-P; KEGG C09615
Butrin (cpd06511): formula C27H32O15, charge 0, mass 596.0; SMILES O=C1C[C@@H](c2ccc(O)c(O[C@@H]3O[C@H](CO)[C@@H](O)[C@H](O)[C@H]3O)c2)Oc2cc(O[C@@H]3O[C@H](CO)[C@@H](O)[C@H](O)[C@H]3O)ccc21; InChIKey QVCQYYYTMIZOGK-VQBAZXIRSA-N; synonyms Butin 7,3'-di-O-glucoside; KEGG C09616
Catechin 7-O-beta-D-xyloside (cpd06512): formula C20H22O10, charge 0, mass 422.0; SMILES Oc1ccc([C@H]2Oc3cc(O[C@@H]4OC[C@@H](O)[C@H](O)[C@H]4O)cc(O)c3C[C@@H]2O)cc1O; InChIKey UQKKDJWFQBNZBJ-MLYGIHNMSA-N; KEGG C09617
Davidigenin (cpd06513): formula C15H14O4, charge 0, mass 258.0; SMILES O=C(CCc1ccc(O)cc1)c1ccc(O)cc1O; InChIKey UDGKKUWYNITJRX-UHFFFAOYSA-N; synonyms 4,2',4'-Trihydroxydihydrochalcone; KEGG C09618
Rhoeadine (cpd06514): formula C21H21NO6, charge 0, mass 383.0; SMILES CO[C@H]1O[C@@H]2c3cc4c(cc3CCN(C)[C@@H]2c2ccc3c(c21)OCO3)OCO4; InChIKey XRBIHOLQAKITPP-SBHAEUEKSA-N; KEGG C09619
Botrydial (cpd06516): formula C17H26O5, charge 0, mass 310.0; SMILES CC(=O)OC1C[C@@H](C)[C@H](C=O)[C@@]2(O)[C@@H]1C(C)(C)C[C@]2(C)C=O; InChIKey SJFIYVCSGNWVPJ-CHLZOFCBSA-N; synonyms (1S,3aR,4S,6R,7S,7aS)-1,7-diformyl-7a-hydroxy-1,3,3,6-tetramethyloctahydro-1H-inden-4-yl acetate; KEGG C09622; MetaCyc CPD-11442; reaction: 2 O2 + Presilphiperfolan-8beta-ol => Botrydial (rxn20996)
Buddledin A (cpd06517): formula C17H24O3, charge 0, mass 276.0; SMILES C=C1CC/C=C(\C)C(=O)[C@H](OC(C)=O)[C@@H]2[C@@H]1CC2(C)C; InChIKey SXWKLEULMBLXJM-PCRFWOPQSA-N; KEGG C09623
Rodiasine (cpd06518): formula C38H44N2O6, charge 2, mass 624.0; SMILES COc1cc2c3cc1Oc1c(OC)c(OC)cc4c1[C@H](Cc1ccc(OC)c(c1)-c1cc(ccc1O)C[C@H]3[NH+](C)CC2)[NH+](C)CC4; InChIKey HIQZXOFBXJICTD-IHLOFXLRSA-P; KEGG C09624
beta-Cadinene (cpd06519): formula C15H24, charge 0, mass 204.0; SMILES CC1=CC[C@H]2C(C)=CC[C@@H](C(C)C)[C@@H]2C1; InChIKey USDOQCCMRDNVAH-KKUMJFAQSA-N; synonyms (+)-beta-cadinene; (-)-beta-cadinene; (1S,4aR,8aS)-4,7-dimethyl-1-(propan-2-yl)-1,2,4a,5,8,8a-hexahydronaphthalene; cadina-3,9-diene; KEGG C09625; MetaCyc CPD-8789; ChEBI 27723; reaction: Farnesyldiphosphate => PPi + beta-Cadinene (rxn25017)
Canellal (cpd06520): formula C15H20O3, charge 0, mass 248.0; SMILES C=C1[C@@H](C)CC[C@@]2(C)[C@H]1CC=C(C=O)[C@]2(O)C=O; InChIKey LDAIOVKPAKFZHM-FBUXBERBSA-N; synonyms Muzigadial; KEGG C09626
Carotol (cpd06522): formula C15H26O, charge 0, mass 222.0; SMILES CC1=CC[C@@]2(C)CC[C@H](C(C)C)[C@@]2(O)CC1; InChIKey XZYQCFABZDVOPN-ILXRZTDVSA-N; KEGG C09628